Lipoprotein biosynthesis (diacylglyceryl transfer) in Bordetella pertussis (strain Tohama I / ATCC BAA-589 / NCTC 13251)

Class: Protein modification

Member: Phosphatidylglycerol--prolipoprotein diacylglyceryl transferase, gene lgt (BP3044), UniProt Q7VUN5, EC 2.5.1.145
  L-cysteinyl-[prolipoprotein] + a 1,2-diacyl-sn-glycero-3-phospho-(1'-sn-glycerol) = an S-1,2-diacyl-sn-glyceryl-L-cysteinyl-[prolipoprotein] + sn-glycerol 1-phosphate + H(+) [RHEA:56712]
  Location: Cell inner membrane; Multi-pass membrane protein
  Evidence for the pathway: by sequence model
